Pathway figure: Simple model for regulation of breast cancer initiating cells (BT-IC) self-renewal in breast cancer
Paper: miRNAs in breast cancer tumorigenesis (Review). ZHONG JU ZHANG, et al. Oncol Rep. 2012 Apr;27(4):903-910. PMC3583555, F1
Automatic matches of the figure's words to Homo sapiens gene names (unchecked): SMO, SUFU, BMI1

Caption: A simple model for regulation of breast cancer initiating cells (BT-IC) self-renewal in breast cancer. The Hedgehog (HH) pathway regulates the self-renewal of BT-IC via the downstream targets: Patched (PTCH), Smoothened (SMO), Suppressor of Fused (SUFU), CLI and Bmi-1. miR-200c is also associated with this pathway. miR-30 and Let-7 may modulate BT-IC self-renewal by the pathway shown here.
